Curated chemical-gene interactions, Comparative Toxicogenomics Database
Organism: Oryctolagus cuniculus

Interactions in context:
- MYLK protein affects the susceptibility to the compound (PMID 11274070)

Compound: lysophosphatidic acid (MeSH C032881)
